Reaction: 2 3-Isochromanone + 2 NADP(+) = 2 indan-2-one + O2 + 2 NADPH
Not balanced or not checked.

The same reaction in each source database:
- KEGG: 2 2-Indanone + Oxygen + 2 NADPH + 2 H+ <=> 2 3-Isochromanone + 2 NADP+
- ModelSEED: 2 NADPH + O2 + 2 2-Indanone = 2 NADP + 2 H+ + 2 3-Isochromanone

Names: R05438
EC numbers: 1.14.12.-
Source identifiers: KEGG R05438, ModelSEED rxn03738
MetaNetX MNXR109586
